Regulated entity: ARRB2
Type: protein
Organism: Homo sapiens
Identifier: P32121
Protein name: Beta-arrestin-2

Curated causal relations that act on it:
SMO (Protein smoothened) up-regulates ARRB2 by binding.
  Evidence (PMID 23074268; Homo sapiens; The binding occours if Smo is phosphorylated): Grk2-mediated phosphorylation of vertebrate smo allows smo to bind to beta-arrestins 1 or 2
  Evidence (PMID 15618519; Homo sapiens; The binding occours if Smo is phosphorylated): Grk2-mediated phosphorylation of vertebrate smo allows smo to bind to beta-arrestins 1 or 2

TIGIT (T-cell immunoreceptor with Ig and ITIM domains) up-regulates the activity of ARRB2 by binding.
  Evidence (PMID 24817116; Homo sapiens, natural killer cell): With TIGIT/PVR engagement, cytoplasmic TIGIT was phosphorylated at Tyr-225 and Tyr-231 residues. Phosphorylated Tyr-225 recruits adaptor protein beta arrestin 2 TIGIT/PVR signaling mediates suppression of IFN- gamma production via the NF-kappaB pathway. We identified a new adaptor β-arrestin 2 that associates with phosphorylated TIGIT and mediates recruitment of inositol phosphatase SHIP1 through the ITT-like motif (Fig. 7). Finally, SHIP1 impairs TRAF6 autoubiquitination to abolish NF-kappaB activation, leading to inhibition of IFN- gamma production in NK cells.

ERK1/2 (protein family: MAPK3, MAPK1) up-regulates the activity of ARRB2 by phosphorylation at Ser14 (TRVFKKSsPNCKLTV), Thr276 (FCKVYTItPLLSDNR).
  Evidence (PMID 26324936; Mus musculus, MEF cell; done): ERK1/2-dependent βarr2 phosphorylation on S14 and T276 induces CXCR4 intracellular sequestration.

MAP2K1 (Dual specificity mitogen-activated protein kinase kinase 1) up-regulates the activity of ARRB2 by phosphorylation at Thr382 (EFDTNYAtDDDIVFE).
  Evidence (PMID 28169830; Homo sapiens, HEK-293 cell): Here, we show that activation of serotonin 5-HT2C receptors, which engage Erk1/2 pathway via a _-arrestin-dependent mechanism, promotes MEK-dependent _-arrestin2 phosphorylation at Thr383

CCR7 (C-C chemokine receptor type 7) up-regulates the activity of ARRB2 by relocalization.
  Evidence (PMID 15054093; Homo sapiens, HEK-293 cell): B-Arrestin-2 is recruited to CCR7 following stimulation with CCL19, but not CCL21.

MDM2 (E3 ubiquitin-protein ligase Mdm2) down-regulates the quantity of ARRB2 by ubiquitination.
  Evidence (PMID 21389118; Homo sapiens): Indeed, the ubiquitination of β-arrestin2 by Mdm2 H457S was severely reduced in comparison to Mdm2 wt ( xref ). Loss of Mdm2 E3 ligase activity causes dominant nuclear localization of beta-arrestin2.

CSNK2A1 (Casein kinase II subunit alpha) acts, with unknown effect, on ARRB2 by phosphorylation at Thr382 (EFDTNYAtDDDIVFE).
  Evidence (PMID 11877451; in vitro): We found that arrestin-3 is constitutively phosphorylated at Thr-382 and becomes dephosphorylated upon beta(2)-adrenergic receptor activation in COS-1 cells. Casein kinase II (CKII) appears to be the major kinase mediating arrestin-3 phosphorylation, since 1) Thr-382 is contained within a canonical consensus sequence for CKII phosphorylation and 2) wild type arrestin-3 but not a T382A mutant is phosphorylated by CKII in vitro.   However, additional analysis reveals that arrestin-3 phosphorylation may regulate formation of a large arrestin-3-containing protein complex.

CSNK2A2 (Casein kinase II subunit alpha') acts, with unknown effect, on ARRB2 by phosphorylation at Thr382 (EFDTNYAtDDDIVFE).
  Evidence (PMID 11877451; in vitro): We found that arrestin-3 is constitutively phosphorylated at Thr-382 and becomes dephosphorylated upon beta(2)-adrenergic receptor activation in COS-1 cells. Casein kinase II (CKII) appears to be the major kinase mediating arrestin-3 phosphorylation, since 1) Thr-382 is contained within a canonical consensus sequence for CKII phosphorylation and 2) wild type arrestin-3 but not a T382A mutant is phosphorylated by CKII in vitro.   However, additional analysis reveals that arrestin-3 phosphorylation may regulate formation of a large arrestin-3-containing protein complex.